Regulon: RbkR regulon
Organism: Methanohalophilus mahii DSM 5219
Source: RegPrecise 3
Regulator type: Transcription factor
Size: 2 genes in 1 operons
Method: comparative genomics reconstruction; positions are relative to the first gene's start codon
Biological process: Riboflavin biosynthesis
Effector: Flavin mononucleotide
Regulator family: [Other]
Regulator locus tag: Mmah_2024
Regulog: RbkR - Methanosarcinales

Regulated operons:
- rbkR-ribB. Site: CGTCTCAATTTTGAGATG at -29 (score 5.9). Genes: rbkR (Mmah_2024): DNA-binding HTH domain in riboflavin kinase / CTP-dependent archaeal riboflavin kinase; ribB (Mmah_2023): 3,4-dihydroxy-2-butanone 4-phosphate synthase.
